Regulog: HypR - Psychromonadaceae/Aeromonadales
Species: Psychromonadaceae/Aeromonadales
Database: RegPrecise 3
Biological process: Proline and 4-hydrohyproline utilization
Effector: Proline; 4-hydroxyproline
Regulator family: GntR/Others
Regulator type: Transcription factor
Regulation mode: activator (repressor)
Genomes: Psychromonas ingrahamii 37 (3 genes); Aeromonas hydrophila subsp. hydrophila ATCC 7966 (3 genes); Aeromonas salmonicida subsp. salmonicida A449 (3 genes)
Most common sites: ATTGGATCCAAT, ATTGTATACAAA, ATTGTATACATT, ACTTTATACAAT

Regulated gene orthologs, most conserved first:
- hypR (Predicted regulator for proline and hydrohyproline utilization, GntR family): 3 of 3 genomes (Ping_2118, AHA_0564, ASA_3770)
- putA (Proline dehydrogenase (EC 1.5.99.8) (Proline oxidase) / Delta-1-pyrroline-5-carboxylate dehydrogenase (EC 1.5.1.12)): 2 of 3 genomes (AHA_0776, ASA_0767)
- ampP (Xaa-Pro aminopeptidase (EC 3.4.11.9)): 2 of 3 genomes (AHA_0563, ASA_3769)
- hypY (Proline racemase /4-hydroxyproline epimerase (EC 5.1.1.8)): 1 of 3 genomes (Ping_2117)
- hypS (Putative L-lactate/Malate dehydrogenase): 1 of 3 genomes (Ping_2116)
